Curated chemical-gene interactions, Comparative Toxicogenomics Database
Organism: Mus musculus

Interactions in context:
- ADCY5 protein results in increased susceptibility to the compound (PMID 12223546)
- ADCY5 protein results in increased susceptibility to [the compound co-treated with Quinpirole] (PMID 12223546)

Compound: dihydrexidine (MeSH C061532)
